Toll-like receptor 4 activation leads to Activation, JNK
Key event relationship 2148, AOP-Wiki
Upstream event: Toll-like receptor 4 activation
Downstream event: Activation, JNK

Part of:
- Toll-like receptor 4 activation and peroxisome proliferator-activated receptor gamma inactivation leading to pulmonary fibrosis (AOP 347)